OptFlux repository model iJK849: C-fixation, Pentose phosphate pathway, non-oxidative phase
Organism: an organism that the file does not name
2 reactions.

1. transketolase
   f6p + g3p ⇌ e4p + xu5p  (compartment p)

2. transketolase
   s7p + g3p ⇌ r5p + xu5p  (compartment p)